# Alimemazine Drug Metabolism Action Pathway (PW145332)

Organism: Homo sapiens
Category: Drug Action

## Compounds and other labels in the diagram
Alimemazine